Organism: Homo sapiens
Modification: phosphorylation

Substrates and sites (the sources may list a subunit or partner of the modifying enzyme):
1. ADIPOR1: Ser7 [PhosphoSite]; Thr24 [PhosphoSite]; Thr53 [PhosphoSite]; Ser205 [SIGNOR; PMID 35611695]
2. ADRA1D: Ser300 [PhosphoSite]; Ser323 [PhosphoSite]; Ser332 [PhosphoSite]; Ser334 [PhosphoSite]; Ser516 [PhosphoSite]; Ser518 [PhosphoSite]
3. ADRA2A: Ser311 [HPRD, PhosphoSite, SIGNOR, phosphoELM; PMID 7876239]; Ser312 [HPRD, PhosphoSite, SIGNOR, phosphoELM; PMID 7876239]; Ser313 [HPRD, PhosphoSite, SIGNOR, phosphoELM; PMID 7876239]; Ser314 [HPRD, PhosphoSite, SIGNOR, phosphoELM; PMID 19651622, 7876239]
4. ADRB2: Ser355 [PhosphoNetworks, PhosphoSite, RLIMS-P, phosphoELM; PMID 18056263]; Ser356 [PhosphoSite, RLIMS-P, phosphoELM; PMID 18056263]; Thr384 [HPRD, KEA, PhosphoNetworks, PhosphoSite, phosphoELM; PMID 8662852, 96278816]; Ser396 [HPRD, KEA, PhosphoNetworks, PhosphoSite, phosphoELM; PMID 8662852, 96278816]; Ser401 [HPRD, KEA, PhosphoNetworks, PhosphoSite, phosphoELM; PMID 8662852, 96278816]; Ser407 [HPRD, KEA, PhosphoSite, phosphoELM; PMID 8662852, 96278816]; Ser411 [PhosphoSite]
5. BDKRB2: Ser366 [HPRD, KEA, PhosphoSite, SIGNOR, phosphoELM; PMID 11517230]; Ser373 [HPRD, KEA, PhosphoSite, SIGNOR, phosphoELM; PMID 11517230]; Ser375 [HPRD, KEA, PhosphoSite, SIGNOR, phosphoELM; PMID 11517230]
6. CCR5: Ser336 [HPRD, PhosphoSite, dbPTM, phosphoELM; PMID 10085131]; Ser337 [HPRD, PhosphoSite, dbPTM, phosphoELM; PMID 10085131]; Ser342 [HPRD, PhosphoSite, dbPTM, phosphoELM; PMID 10085131]; Ser349 [HPRD, PhosphoSite, phosphoELM]
7. CHRM2: Ser232 [PhosphoSite, phosphoELM]; Ser234 [PhosphoSite, phosphoELM]; Ser250 [PhosphoSite, phosphoELM]; Ser251 [PhosphoSite, phosphoELM]; Thr271 [PhosphoSite, phosphoELM]; Ser282 [PhosphoSite, phosphoELM]; Ser283 [PhosphoSite, phosphoELM]; Ser286 [PhosphoSite, phosphoELM]; Thr287 [PhosphoSite, phosphoELM]; Ser288 [PhosphoSite, phosphoELM]; Ser290 [PhosphoSite, phosphoELM]; Ser294 [PhosphoSite, phosphoELM]; Thr302 [PhosphoSite, phosphoELM]; Thr307 [PhosphoSite, phosphoELM]; Ser309 [PhosphoSite, phosphoELM]; Thr310 [PhosphoSite, phosphoELM]; Ser311 [PhosphoSite, phosphoELM]
8. CLTB: Ser205 [PhosphoSite, SIGNOR; PMID 22704991]
9. EDNRA: Ser391 [PhosphoSite]; Ser393 [PhosphoSite]; Thr396 [PhosphoSite]; Ser397 [PhosphoSite]; Thr403 [PhosphoSite]; Ser404 [PhosphoSite]
10. EZR: Thr567 [HPRD, KEA, PhosphoNetworks, PhosphoSite, REACH, SIGNOR, phosphoELM; PMID 10970850, 11387207, 14504278, 15531580, 15843435, 21903131]
11. FPR1: Ser328 [HPRD, KEA, PhosphoSite, SIGNOR, phosphoELM; PMID 7836371]; Thr329 [HPRD, KEA, PhosphoSite, SIGNOR, phosphoELM; PMID 7836371]; Thr331 [HPRD, KEA, PhosphoNetworks, PhosphoSite, SIGNOR, phosphoELM; PMID 7836371]; Ser332 [HPRD, KEA, PhosphoSite, SIGNOR, phosphoELM; PMID 7836371]; Thr334 [HPRD, KEA, PhosphoSite, SIGNOR, phosphoELM; PMID 7836371]; Thr336 [HPRD, KEA, PhosphoSite, SIGNOR, phosphoELM; PMID 7836371]; Ser338 [HPRD, KEA, PhosphoSite, phosphoELM; PMID 7836371]; Thr339 [HPRD, KEA, PhosphoSite, SIGNOR, phosphoELM; PMID 7836371]
12. FZD6: Ser648 [PhosphoSite]
13. HRH1: Ser398 [KEA, PhosphoSite, phosphoELM; PMID 10101032, 15107581]
14. IGF1R: Ser1278 [PhosphoSite, SIGNOR; PMID 22509025]
15. KCNIP3: Ser95 [PhosphoSite]
16. MAPK14: Thr123 [KEA, PhosphoSite, SIGNOR, Sparser; PMID 17055984, 32429593]
17. MC4R: Thr312 [HPRD, KEA, PhosphoSite, SIGNOR, phosphoELM; PMID 12639913]; Ser329 [HPRD, KEA, PhosphoSite, SIGNOR, phosphoELM; PMID 12639913]; Ser330 [HPRD, KEA, PhosphoSite, SIGNOR, phosphoELM; PMID 12639913]
18. MSN: Thr558 [HPRD, PhosphoSite, phosphoELM]
19. NPFFR2: Thr516 [PhosphoSite]; Thr517 [PhosphoSite]; Ser519 [PhosphoSite]; Ser520 [PhosphoSite]
20. OPRD1: Thr358 [HPRD, KEA, PhosphoSite, SIGNOR, phosphoELM; PMID 11040053]; Thr361 [HPRD, KEA, PhosphoSite, phosphoELM; PMID 11040053]; Ser363 [HPRD, KEA, PhosphoSite, SIGNOR, phosphoELM; PMID 11040053]
21. OPRL1: Ser346 [PhosphoSite]; Ser351 [PhosphoSite]; Thr362 [PhosphoSite]; Ser363 [PhosphoSite]
22. OPRM1: Thr356 [HPRD, KEA, SIGNOR; PMID 12123746]; Ser357 [SIGNOR; PMID 12123746]; Ser358 [HPRD, KEA, SIGNOR; PMID 12123746]; Ser377 [PhosphoSite]; Thr449 [HPRD]; Ser451 [HPRD]
23. PDE6G: Thr62 [HPRD, KEA, SIGNOR, phosphoELM; PMID 11502744, 12624098]
24. PDGFRB: Ser1104 [KEA, PhosphoSite, phosphoELM; PMID 15271984]
25. RAPGEF3: Ser108 [PhosphoSite]
26. RDX: Thr564 [HPRD, PhosphoSite, REACH, phosphoELM; PMID 21903131]
27. RPLP2: Ser102 [HPRD, KEA, PhosphoSite, SIGNOR, phosphoELM; PMID 12379128, 14997482, 16565220, 18212344, 18452278, 18669648, 18691976, 19691289, 20068231, 20166139, 20230923, 16094384, 17081983]; Ser105 [HPRD, KEA, PhosphoSite, SIGNOR, phosphoELM; PMID 12379128, 14729942, 16565220, 18212344, 18452278, 18669648, 18691976, 19691289, 20068231, 20166139, 20230923, 16094384, 17081983]
28. SLC9A5: Ser702 [PhosphoSite, SIGNOR; PMID 21296876]; Ser709 [PhosphoSite, SIGNOR; PMID 21296876]; Ser711 [PhosphoSite, SIGNOR; PMID 21296876]; Ser712 [PhosphoSite, SIGNOR; PMID 21296876]; Thr714 [PhosphoSite, SIGNOR; PMID 21296876]
29. SMAD2: Thr197 [PhosphoSite]
30. SNCA: Ser129 [HPRD, KEA, PhosphoSite, SIGNOR, Sparser, dbPTM, phosphoELM; PMID 10617630, 10852916, 11813001, 31057362]
31. SNCB: Ser118 [dbPTM]
32. SNCG: Ser124 [SIGNOR; PMID 10852916]
33. SSTR5: Thr333 [PhosphoSite]
34. STK3: Ser18 [REACH, SIGNOR, Sparser; PMID 23904266]; Ser316 [REACH, RLIMS-P, SIGNOR, Sparser; PMID 23904266]
35. TBXA2R: Ser239 [NCI-PID, PhosphoSite, SIGNOR; PMID 10085139, 16956790]; Ser357 [PhosphoSite, SIGNOR; PMID 16956790]
36. TP53: Thr55 [PhosphoSite, REACH; PMID 20124405]
37. TUBB3: Thr409 [KEA, phosphoELM; PMID 12631274]; Ser420 [KEA, PhosphoNetworks, phosphoELM; PMID 12631274]; Ser444 [HPRD, KEA, PhosphoNetworks, phosphoELM; PMID 12631274, 8619990]

Enzyme: GRK2
Protein name: G protein-coupled receptor kinase 2